iAM_Pk459: Tyrosine, Tryptophan, and Phenylalanine Metabolism
Organism: Plasmodium knowlesi strain H
10 reactions and 4 genes.
The model file names no subsystems; reactions are grouped by the subsystem or pathway that their identifiers have in BiGG, VMH, KEGG or MetaCyc, so a group may be only a fragment of its pathway.

1. Tyrosine transaminase (TYRTA), EC 2.6.1.57, 2.6.1.5, 2.6.1.9, 2.6.1.1
   2-Oxoglutarate + L-Tyrosine ⇌ 3-(4-Hydroxyphenyl)pyruvate + L-Glutamate  (cytosol)
   Genes: PKNH_0416400

2. Phenylalanine transaminase (PHETA1), EC 2.6.1.57, 2.6.1.5, 2.6.1.9, 2.6.1.1
   2-Oxoglutarate + L-Phenylalanine ⇌ L-Glutamate + Phenylpyruvate  (cytosol)
   Genes: PKNH_0416400

3. 3-deoxy-D-arabino-heptulosonate 7-phosphate synthetase (DDPA), EC 2.5.1.54
   D-Erythrose 4-phosphate + H2O + Phosphoenolpyruvate → 2-Dehydro-3-deoxy-D-arabino-heptonate 7-phosphate + Phosphate  (cytosol)

4. 3-dehydroquinate synthase (DHQS), EC 4.2.3.4
   2-Dehydro-3-deoxy-D-arabino-heptonate 7-phosphate → 3-Dehydroquinate + Phosphate  (cytosol)

5. 3-dehydroquinate dehydratase, irreversible (DHQTi), EC 4.2.1.10
   3-Dehydroquinate ⇌ 3-Dehydroshikimate + H2O  (cytosol)

6. Shikimate dehydrogenase (SHK3Dr), EC 1.1.1.25, 1.1.1.282
   3-Dehydroshikimate + H+ + NADPH ⇌ NADP+ + Shikimate  (cytosol)

7. Shikimate kinase (SHKK), EC 2.7.1.71
   ATP + Shikimate → ADP + H+ + Shikimate 5-phosphate  (cytosol)
   Genes: PKNH_0414600

8. 3-phosphoshikimate 1-carboxyvinyltransferase (PSCVT), EC 2.5.1.19
   Phosphoenolpyruvate + Shikimate 5-phosphate ⇌ 5-O-(1-Carboxyvinyl)-3-phosphoshikimate + Phosphate  (cytosol)
   Genes: PKNH_0414600

9. Chorismate synthase (CHORS), EC 4.2.3.5
   5-O-(1-Carboxyvinyl)-3-phosphoshikimate → Chorismate + Phosphate  (cytosol)
   Genes: PKNH_1127200

10. Anthranilate synthase (ANS), EC 4.1.3.27
   Chorismate + L-Glutamine → Anthranilate + L-Glutamate + H+ + Pyruvate  (cytosol)
   Genes: PKNH_1107600